Ligand: Efna3
Organism: Mus musculus
Protein name: Ephrin-A3

Receptors in cell-cell communication lists:
Epha2 (Ephrin type-A receptor 2): listed by Baccin 2020, Cain 2020, CellChatDB v2, CellTalkDB, ConnectomeDB2025, Ding 2016, LIANA mouse consensus, NicheNet v1, OmniPath ligrecextra, Skelly 2018; EPHA signalling; cell-cell contact; inferred from the human pair; stimulation; membrane ligand; curators' verdict: not expressed; PMID 15114347, 11114742, 9330863, 12907451, 15777695, 22568954, 24003208
Epha4 (Ephrin type-A receptor 4): listed by Baccin 2020, Cain 2020, CellChatDB v2, CellTalkDB, ConnectomeDB2025, Ding 2016, LIANA mouse consensus, NicheNet v1, OmniPath ligrecextra, Skelly 2018; EPHA signalling; cell-cell contact; stimulation; membrane ligand; curators' verdict: not expressed; PMID 15114347, 11114742, 19734893, 12496762, 22568954, 24003208, 9330863
Epha5 (Ephrin type-A receptor 5): listed by Baccin 2020, Cain 2020, CellChatDB v2, CellTalkDB, ConnectomeDB2025, Ding 2016, LIANA mouse consensus, NicheNet v1, Skelly 2018, Yuzwa 2016; EPHA signalling; cell-cell contact; membrane ligand; curators' verdict: not expressed; PMID 15114347, 10516308, 11114742, 22568954
Epha1 (Ephrin type-A receptor 1): listed by Baccin 2020, Cain 2020, CellChatDB v2, CellTalkDB, ConnectomeDB2025, LIANA mouse consensus, NicheNet v1, OmniPath ligrecextra, Skelly 2018; EPHA signalling; cell-cell contact; inferred from the human pair; membrane ligand; curators' verdict: not expressed; PMID 15114347, 16466970, 11114742, 22568954, 24003208, 28589441
Epha7 (Ephrin type-A receptor 7): listed by Baccin 2020, Cain 2020, CellChatDB v2, CellTalkDB, ConnectomeDB2025, LIANA mouse consensus, NicheNet v1, OmniPath ligrecextra, Skelly 2018; EPHA signalling; cell-cell contact; inferred from the human pair; stimulation; membrane ligand; curators' verdict: not expressed; PMID 15114347, 10366629, 11114742, 22568954, 24003208, 9330863, 23331499, 9576626
Epha8 (Ephrin type-A receptor 8): listed by Baccin 2020, Cain 2020, CellChatDB v2, CellTalkDB, ConnectomeDB2025, LIANA mouse consensus, NicheNet v1, OmniPath ligrecextra, Skelly 2018; EPHA signalling; cell-cell contact; inferred from the human pair; stimulation; membrane ligand; curators' verdict: not expressed; PMID 15114347, 11114742, 22568954, 24003208, 9330863, 23331499, 9576626
Epha3 (Ephrin type-A receptor 3): listed by Baccin 2020, Cain 2020, CellChatDB v2, CellTalkDB, ConnectomeDB2025, LIANA mouse consensus, NicheNet v1, Skelly 2018; EPHA signalling; cell-cell contact; inferred from the human pair; membrane ligand; curators' verdict: not expressed; PMID 15114347, 9330863, 11114742, 22568954, 24348920
Epha6 (Ephrin type-A receptor 6): listed by Baccin 2020, Cain 2020, CellTalkDB, ConnectomeDB2025, LIANA mouse consensus, NicheNet v1, Skelly 2018; inferred from the human pair; membrane ligand; curators' verdict: not expressed; PMID 9330863, 11114742, 22568954
Ephb1 (Ephrin type-B receptor 1): listed by Baccin 2020, Cain 2020, CellTalkDB, LIANA mouse consensus, NicheNet v1, OmniPath ligrecextra, Skelly 2018; stimulation; membrane ligand; curators' verdict: not expressed; PMID 9330863
Ephb6 (Ephrin type-B receptor 6): listed by Cain 2020, LIANA mouse consensus, NicheNet v1, OmniPath ligrecextra, Skelly 2018; predicted
Epha10 (Ephrin type-A receptor 10): listed by CellTalkDB, ConnectomeDB2025, LIANA mouse consensus; inferred from the human pair; PMID 16466970, 11114742, 15777695
Ephb2 (Ephrin type-B receptor 2): listed by ConnectomeDB2025, NicheNet v1; inferred from the human pair; predicted; PMID 22568954
A0A338P6A7: listed by OmniPath ligrecextra; stimulation; PMID 15114347, 24003208, 22568954, 11114742, 9330863, 23331499, 9195962, 9267020
E9PUQ0: listed by OmniPath ligrecextra; stimulation; PMID 15114347, 24003208, 11114742, 10516308, 9330863, 23331499, 9576626
Ephb3 (Ephrin type-B receptor 3): listed by NicheNet v1; predicted
Ephb4 (Ephrin type-B receptor 4): listed by NicheNet v1; predicted
Erbb2 (Receptor tyrosine-protein kinase erbB-2): listed by CellTalkDB; PMID 9330863
Tgfbr1 (TGF-beta receptor type-1): listed by NicheNet v1; predicted